Equation: glycerol 1,2-cyclic phosphate + H2O = glycerol 1-phosphate + H(+)
Left side:
- glycerol 1,2-cyclic phosphate [glycerol 1,2-cyclic phosphate(1−)]: CHEBI:57831; formula C3H6O5P, charge -1; SMILES O=P1([O-])OCC(CO)O1
- H2O [water]: CHEBI:15377; formula H2O, charge 0; SMILES O
Right side:
- glycerol 1-phosphate [glycerol 1-phosphate(2−)]: CHEBI:231935; formula C3H7O6P, charge -2; SMILES O=P([O-])([O-])OCC(O)CO
- H(+) [hydron]: CHEBI:15378; formula H, charge 1; SMILES [H+]
Reaction SMILES (left to right): O=P1([O-])OCC(CO)O1.[H]O[H]>>O=P([O-])([O-])OCC(O)CO.[H+]
Status: approved, chemically balanced.

Literature: PMID:212014

Enzyme classification: EC 3.1.4.42, glycerol-1,2-cyclic-phosphate 2-phosphodiesterase
Gene Ontology function: GO:0047393 glycerol-1,2-cyclic-phosphate 2-phosphodiesterase activity
Cross-references: MetaCyc 3.1.4.42-RXN; KEGG R02648
Rhea entry RHEA:16493.
